Possible Homo sapiens genes, matched automatically to the figure's text: IL4R, CD36, CCL5, ADIPOR1, BACE1

Caption: NF-κB pathway in microglia of AD. NF-κB signal pathway plays a central role in microglia-mediated neuroinflammation. This figure introduces multiple drugs mentioned in this review above, and their effects on microglia at length via NF-κB signal pathway.
Paper: Microglia in the Neuroinflammatory Pathogenesis of Alzheimer’s Disease and Related Therapeutic Targets. Yongle Cai, et al. Front Immunol. 2022;13:856376. PMC9086828, F3
Pathway figure: Microglia in the Neuroinflammatory Pathogenesis of Alzheimer’s Disease and Related Therapeutic Targets
